Text mining of the figure suggests these Homo sapiens genes: BMP2, SMAD5, SMAD1, SMAD4, SMAD2
Text mining of the figure suggests these Mus musculus genes: Bmp2, Smad5, Smad1, Smad4, Smad2

Caption: BMP receptor activation and downstream signalling and its antagonism through the Activin A pathway. In the canonical pathway, SMAD1/5/8 is activated and interacts with SMAD4 to promote expression of target genes that induce bone formation. In the non-canonical SMAD pathway, p38 MAPK, ERK1/2 and/or JNK are activated to promote the expression of osteogenic target genes. BMP signalling is antagonised by the binding of Activin A to its receptor complex to initiate SMAD2/3 signalling that acts to suppress BMP target gene transcriptional activation.
Paper: Pathophysiology and Emerging Molecular Therapeutic Targets in Heterotopic Ossification. Favour Felix-Ilemhenbhio, et al. Int J Mol Sci. 2022 Jul;23(13):6983. PMC9266941, F1
Pathway figure: Pathophysiology and Emerging Molecular Therapeutic Targets in Heterotopic Ossification
